Lansoprazole
Cricetulus griseus, Comparative Toxicogenomics Database, MeSH D064747

Effects on cell and tissue processes:
- [[Phenobarbital co-treated with beta-Naphthoflavone] results in increased metabolism of Lansoprazole] which results in increased cellular response to DNA damage stimulus, in Lung, Fibroblasts, Cell Line (PMID 30842367)
- [[Phenobarbital co-treated with beta-Naphthoflavone] results in increased metabolism of Lansoprazole] which results in increased micronucleus organization, in Lung, Fibroblasts, Cell Line (PMID 30842367)
